Tricarboxylic acid cycle in Bacillus licheniformis (strain ATCC 14580 / DSM 13 / JCM 2505 / CCUG 7422 / NBRC 12200 / NCIMB 9375 / NCTC 10341 / NRRL NRS-1264 / Gibson 46)

Class: Carbohydrate metabolism

Sub-pathway: succinate from succinyl-CoA (ligase route)
Step 1 of 1: Succinate--CoA ligase [ADP-forming] subunit beta, gene sucC (BLi01829), UniProt Q65JP0, EC 6.2.1.5
  succinyl-CoA + ADP + phosphate => succinate + ATP + CoA [RHEA:17661]
  succinyl-CoA + GDP + phosphate => GTP + succinate + CoA [RHEA:22120]
  Cofactors: Mg(2+)
  Evidence for the pathway: by sequence model
